Acriflavine
Homo sapiens, Comparative Toxicogenomics Database, MeSH D000167

Acriflavine results in decreased expression of mRNA:
- IDH3A (PMID 30818834)

Interactions in context:
- Acriflavine inhibits the reaction [Metribolone results in increased activity of AR protein] (PMID 30818834)
- Acriflavine inhibits the reaction [Estradiol results in increased activity of ESR2 protein] (PMID 30818834)
- Acriflavine inhibits the reaction [PPARGC1A protein results in increased activity of ESRRA protein] (PMID 30818834)
- Acriflavine inhibits the reaction [XCT790 results in decreased activity of ESRRA protein] (PMID 30818834)
- Acriflavine inhibits the reaction [6-(4-chlorophenyl)imidazo(2,1-b)(1,3)thiazole-5-carbaldehyde O-(3,4-dichlorobenzyl)oxime results in increased activity of NR1I3 protein] (PMID 30818834)

Effects on cell and tissue processes:
- Acriflavine results in decreased branching involved in mammary gland duct morphogenesis, in Mammary Glands, Human, Cells, Cultured (PMID 29741670)
